Target: Kv1.3
Class: voltage-gated ion channel
Family: Voltage-gated potassium channels (Kv)
Genes: human KCNA3; mouse Kcna3; rat Kcna3

Ligands:
1. 5-(4-phenoxybutoxy)psoralen (channel blocker; pEC50 8.7; mouse; PMID 16099841)
2. HsTX1[R14A] (channel blocker, selective; pIC50 10.6; human; PMID 28389388)
3. OSK1-K16-D20 (channel blocker; pIC50 11.5; mouse; PMID 15588251)
4. ShK Toxin (channel blocker; pIC50 9.9-12.0; rat; PMID 9830012, 14622016, 8567178)
5. ShK(L5) (channel blocker; pIC50 10.2-10.9; rat; PMID 15665253)
6. Vm24 (channel blocker; pKd 12.3; human; PMID 22540187)
7. Vm24 (channel blocker; pKd 11.5; human; PMID 22540187)
8. WP1066 (channel blocker; pIC50 5.5; human; PMID 33689167)
9. charybdotoxin (channel blocker; pKd 8.6; rat; PMID 7517498)
10. charybdotoxin (channel blocker; pKd 7.5-9.7; human; PMID 10961988, 1373731, 2475579)
11. correolide (channel blocker, selective; pIC50 7.1; human; PMID 10213593)
12. correolide (channel blocker, pore blocker; pKd 8.0; human; PMID 10213593)
13. kaliotoxin (channel blocker; pIC50 9.2; rat; PMID 7517498)
14. margatoxin (channel blocker, non-selective; pIC50 10.0-10.3; human; PMID 10961988, 8360176)
15. maurotoxin (channel blocker; pIC50 6.8; PMID 9792177)
16. noxiustoxin (channel blocker, non-selective; pKd 9.0; mouse; PMID 7517498)
17. psora-4 (channel blocker; pIC50 6.1; human; PMID 20971642)
18. tetraethylammonium (channel blocker, non-selective; pKd 2.0; mouse; PMID 7517498)